RRP1: innate immunity interactions
Curated in InnateDB. Organism: Homo sapiens.

- RNF2 (RING1B) physically associates with RRP1 (physical association). anti bait coimmunoprecipitation, epithelial cell, prostate gland, PMID 24457600